Fluquinconazole: biotransformation pathway (enviPath, EAWAG-SOIL)

The route of degradation of Fluquinconazole was determined in laboratory aerobic soil metabolism studies and additionally in the laboratory anaerobic and soil photolysis studies. The aerobic and anaerobic soil metabolism studies, and the soil photolysis study also enabled the derivation of degradation rates for Fluquinconazole. Further studies undertaken using Fluquinconazole degradation products as the starting test material, these studies provide additional information on the route and rate of degradation of Fluquinconazole and its primary metabolites. Rates of degradation for Fluquinconazole were also determined under field conditions in 12 trials across Europe (France, Germany, and the UK), covering a wide variety of soil types and climatic conditions. The initial breakdown of Fluquinconazole in soil is principally through a hydrolytic (abiotic) reaction that results in the formation of 3-(2,4-dichlorophenyl)-6-fluoro-quinazolin-2,4(3H)- dione (Dione) and 1,2,4-triazole (Triazole). These major metabolites appear to be further metabolised by microbial action. In the case of the Dione metabolite, this is further metabolised to the N-methyl derivative, 2-[3-(2,4-dichlorophenyl)ureido]-5-fluorobenzoic acid. For the Triazole metabolite further degradation is more complicated as hydroxylation may form Triazolone (1,2-dihydro-1,2,4-triazolone), or conjugation may give rise to triazolyl alanine and triazolyl acetic acid with the possibility of interconversion between triazolyl alanine and triazolyl acetic acid, and between triazolyl acetic acid and Triazole itself. Fluquinconazole is ultimately converted to carbon dioxide and bound residues via metabolism of the two principal degradation products.